A KEGG ortholog group

Pathways:
Viral genome structure (map03230)
Human T-cell leukemia virus 1 infection (map05166)
Viral carcinogenesis (map05203)

Networks:
Human T-cell leukemia virus 1 (HTLV-1) (nt06160)
PI3K signaling (cancer) (nt06214)
TGFB signaling (cancer) (nt06218)
TNF signaling (cancer) (nt06223)
Cell cycle (cancer) (nt06230)
TGFB signaling (nt06507)
TNF signaling (nt06516)
HTLV-1 Tax to spindle assembly checkpoint signaling (N00221)
HTLV-1 Tax to spindle assembly checkpoint signaling (N00222)
HTLV-1 Tax to p16-cell cycle G1/S (N00494)
HTLV-1 Tax to p15-cell cycle G1/S (N00495)
HTLV-1 Tax to p21-cell cycle G1/S (N00497)
HTLV-1 Tax to p21-cell cycle G1/S (N00498)
HTLV-1 Tax to p21-cell cycle G2/M (N00500)
HTLV-1 Tax to EGFR-PI3K-NFKB signaling pathway (N00501)
HTLV-1 Tax to PTEN-PIP3-AKT signaling pathway (N00502)
HTLV-1 Tax to TNF-JNK signaling pathway (N00503)
HTLV-1 Tax to NFKB signaling pathway (N00504)
HTLV-1 Tax to CD40-NFKB signaling pathway (N00506)
HTLV-1 Tax to TGF-beta signaling pathway (N00507)
HTLV-1 Tax to NFY-mediated transcription (N00508)
HTLV-1 Tax to SRF-mediated transcription (N00509)
HTLV-1 Tax to CREB-mediated transcription (N00510)
HTLV-1 Tax to E47-mediated transcription (N00511)
HTLV-1 Tax to c-myc-mediated transcription (N00512)

Functional classification:
KEGG Orthology (KO) > Brite Hierarchies > Viral protein families > Viral proteins
Viral proteins > ssRNA-RT viruses > Human T-cell leukemia virus

The ortholog described above: Deltaretrovirus protein Tax-1
KEGG ortholog K21857
Symbol: tax

References:
Geddes VE et al. HTLV-1 Tax activates HIV-1 transcription in latency models. Virology 504:45-51 (2017) doi:10.1016/j.virol.2017.01.014
